MNXR119107: ipsdienol dehydrogenase

Reaction: NAD(P) + (4R)-ipsdienol = ipsdienone + NAD(P)H
Not balanced or not checked.
Compounds:
- NAD(P) (MNXM137; metacycM:NAD-P-OR-NOP), C21H25N7O14P2*, charge -1, SMILES [*]O[C@@H]1[C@H](O)[C@@H](COP(=O)([O-])OP(=O)([O-])OC[C@H]2O[C@@H]([N+]3=CC=CC(C(N)=O)=C3)[C@H](O)[C@@H]2O)O[C@H]1N1C=NC2=C(N)N=CN=C21
- (4R)-ipsdienol (MNXM30116; chebi:84970), C10H16O, charge 0, SMILES C=CC(=C)C[C@@H](O)C=C(C)C
- ipsdienone (MNXM145812; chebi:84966), C10H14O, charge 0, SMILES C=CC(=C)CC(=O)C=C(C)C
- NAD(P)H (MNXM162231; metacycM:NADH-P-OR-NOP), C21H26N7O14P2*, charge -2, SMILES [*]O[C@@H]1[C@H](O)[C@@H](COP(=O)([O-])OP(=O)([O-])OC[C@H]2O[C@@H](N3C=CCC(C(N)=O)=C3)[C@H](O)[C@@H]2O)O[C@H]1N1C=NC2=C1N=CN=C2N
EC numbers: 1.1.1.386 (ipsdienol dehydrogenase)

The same reaction in each source database:
- MetaCyc RXN-15051: (4R)-(-)-ipsdienol + NAD(P)+ = ipsdienone + NAD(P)H + H+
- ModelSEED rxn47039: (+)-ipsdienol + NAD-P-OR-NOP = H+ + NADH-P-OR-NOP + 2,7-Octadien-4-one, 2-methyl-6-methylene-
